Text mining of the figure suggests these Homo sapiens genes: TNF, FAS, FADD, TRAF7, STAT1, PTEN, CASP8, AKT1, BAD, CASP7, CASP3, SOCS2, BAX, CASP9, TP53

Caption: Pathway of the investigated genes involved in apoptosis. TP53: tumor protein p53 data; BAD: BCL2-associated agonist of cell death; BAX: BCL2-associated X protein; BAK1: BCL2-antagonist/killer 1; BCL2: B-cell CLL/lymphoma 2; TNF: TNF-alpha, Tumor necrosis factor ligand superfamily member 2; TNFRSF8: Tumor necrosis factor receptor superfamily, member 8; TRAF7: TNF receptor-associated factor 7; FASL: Fas ligand, TNF superfamily member 6 (TNFSF6); FAS: TNF receptor superfamily member 6 (TNFRSF6); FADD: Fas (TNFRSF6)-associated via death domain; CASP7: caspase 7; CASP3: caspase 3; CASP9: caspase 9; CASP8: caspase 8; HMGB1: high-mobility group box 1; NFKB1: nuclear factor of kappa light polypeptide gene enhancer in B-cells 1; RELA: v-rel reticuloendotheliosis viral oncogene homolog A; AKT1: v-akt murine thymoma viral oncogene homolog 1; PTEN: phosphatase and tensin homolog; STAT1: signal transducer and activator of transcription 1; SOCS2: suppressor of cytokine signaling 2; HSP90B1: heat shock protein 90 kDa beta (Grp94) member 1.
Paper: Apoptotic Effects of Drug Targeting Conjugates Containing Different GnRH Analogs on Colon Carcinoma Cells. Eszter Lajkó, et al. Int J Mol Sci. 2019 Sep;20(18):4421. PMC6769516, Figure 5
Pathway figure: Pathway of the investigated genes involved in apoptosis
